Candidate Homo sapiens genes, from OCR of the figure and alias matching: MGMT, CXCR4, HGF, ATM, PTEN, EGFR, MTOR, CCL2, CSF1, TAM, IL10
Candidate Mus musculus genes, from OCR of the figure and alias matching: Mgmt, Hif1a, Cxcr4, Hgf, Atm, Pten, Egfr, Mtor, Ccl2, Csf1, Il10

Caption: Glioblastoma cells withstand radiation therapy by activating DNA damage response molecules such as Chk1/Chk2, NF-kB, and DNA-PK, while MET-driven ATM signaling and HIF-1α stabilization in hypoxic niches promote invasion and survival after irradiation. The efficacy of temozolomide (TMZ) is limited by MGMT, which removes cytotoxic O6-methylguanine lesions. Resistance is also amplified by loss of mismatch repair function, expression of aldehyde dehydrogenase (ALDH) which neutralizes drug intermediates, and expression of ABC transporters that promote detoxification and efflux of TMZ. Hyperactivation of the PI3K/Akt/mTOR pathway, often resulting from increased EGFR signaling or PTEN loss, further drives tumor proliferation. The blood–brain barrier restricts drug and immune cell entry, resulting in limited therapeutic access. GBMs shape an immunosuppressive microenvironment by secreting CCL2 and CSF1 to recruit tumor-associated macrophages (TAMs), which secrete IL-10, TGF-β, and IDO and express PD-L1 to suppress effector T-cell activity. Regulatory T cells reinforce this suppression and weaken effective antitumor immune responses. Tumor cells also evade immune recognition by downregulating expression of MHC-I, allowing them to evade elimination by cytotoxic T-cells
Paper: Mechanisms, Microenvironments, and Models: Understanding Therapeutic Resistance in Glioblastoma. Amy J. Wisdom, et al. Int J Radiat Oncol Biol Phys. 2026 Aug 01;125(5). PMC13224335, F1
Pathway figure: Diverse mechanisms of therapeutic resistance in glioblastoma integrate tumor-intrinsic pathways, metabolic adaptations, and microenvironmental barriers
